berninamycin K, berninamycin J, berninamycin A, berninamycin B biosynthetic gene cluster from Streptomyces sp. (MIBiG BGC0002363)

Organism: Streptomyces sp. (NCBI taxon 1931)
Biosynthetic class: ribosomal, RiPP
Locus: MT362006.1, positions 1-22640. Evidence linking the locus to the compound: Heterologous expression; Gene expression correlated with compound production
Annotation: completeness unknown, quality questionable.

Compounds
- berninamycin K: SMILES C=C(NC(=O)C(=C)NC(=O)C1=CC=C(C2=NC(C(=O)N[C@H](C(N)=O)[C@@H](C)O)=CS2)C(C2=COC(C(=C)NC(=O)C(=C)NC(=O)C3=C(C)OC(C(=C)NC(=O)[C@@H](NC(=O)C(=C)NC(=O)C4=C(C)OC(C(=O)CC)=N4)C(C)(C)O)=N3)=N2)=N1)C(N)=O; database ids npatlas:NPA033063
- berninamycin J: SMILES C=C(NC(=O)C(=C)NC(=O)C1=CC=C(C2=NC(C(=O)N[C@H](C(N)=O)[C@@H](C)O)=CS2)C(C2=COC(C(=C)NC(=O)C(=C)NC(=O)C3=C(C)OC(C(=C)NC(=O)[C@@H](NC(=O)C(=C)NC(=O)C4=C(C)OC(C(=O)CC)=N4)C(C)C)=N3)=N2)=N1)C(N)=O; database ids npatlas:NPA033062
- berninamycin A: SMILES C/C=C\1/C2=NC(=C(O2)C)C(=O)NC(=C)C(=O)N[C@H](C(=O)NC(=C)C3=NC(=C(O3)C)C(=O)NC(=C)C(=O)NC(=C)C4=NC(=CO4)C5=C(C=CC(=N5)C(=O)NC(=C)C(=O)NC(=C)C(=O)N)C6=NC(=CS6)C(=O)N[C@H](C(=O)N1)[C@@H](C)O)C(C)(C)O; database ids npatlas:NPA001733
- berninamycin B: SMILES C/C=C\1/C2=NC(=C(O2)C)C(=O)NC(=C)C(=O)N[C@H](C(=O)NC(=C)C3=NC(=C(O3)C)C(=O)NC(=C)C(=O)NC(=C)C4=NC(=CO4)C5=C(C=CC(=N5)C(=O)NC(=C)C(=O)NC(=C)C(=O)N)C6=NC(=CS6)C(=O)N[C@H](C(=O)N1)[C@@H](C)O)C(C)C; database ids npatlas:NPA017719

Genes, in cluster order
- QVN25642.1 (123 aa, + strand): ribosomal protein
- QVN25643.1 (156 aa, + strand): 30S ribosomal protein
- QVN25644.1 (709 aa, + strand): translation elongation factor G. predicted role: biosynthetic, additional
- QVN25645.1 (397 aa, + strand): elongation factor Tu. predicted role: biosynthetic, additional
- QVN25646.1 (233 aa, - strand): dehydrogenase
- QVN25647.1 (542 aa, - strand): dehydrogenase. predicted role: biosynthetic; domains Thiopeptide_F_RRE, PF00881
- QVN25648.1 (203 aa, - strand): cyclodehydratase
- QVN25649.1 (448 aa, - strand): cyclodehydratase. predicted role: biosynthetic; domains YcaO, TIGR03604
- QVN25650.1 (399 aa, - strand): thiopeptide pyridine-forming
- QVN25651.1 (47 aa, + strand): berninamycin precursor
- QVN25652.1 (885 aa, + strand): lantipeptide dehydratase. predicted role: biosynthetic; domains Lant_dehydr_N
- QVN25653.1 (319 aa, + strand): lantipeptide dehydratase. predicted role: biosynthetic; domains Lant_dehydr_C
- QVN25654.1 (400 aa, - strand): P450 monooxygenase. predicted role: biosynthetic, additional; domains p450
- QVN25655.1 (153 aa, + strand): hypothetical protein. predicted role: biosynthetic; domains thio_amide
- QVN25656.1 (236 aa, + strand): 23S rRNA methyl transferase
- QVN25657.1 (692 aa, - strand): GlcNAc-PI de-N-acetylase. predicted role: biosynthetic, additional; domains PIG-L
- QVN25658.1 (494 aa, - strand): hypothetical protein
- QVN25659.1 (381 aa, + strand): hypothetical protein

References: PMID 34617948